# EBV EBNA2 to RBP-Jk-mediated transcription
KEGG network element N00225, Homo sapiens
Type: Pathogen

Definition:
EBNA2 == SNW1 -> RBPJ => (LMP1,CR2,HES1,FCER2,RUNX3,MYC)

Steps:
(1) EBNA2 forms a complex with SNW1.
(2) SNW1 activates RBPJ.
(3) RBPJ induces expression of (LMP1,CR2,HES1,FCER2,RUNX3,MYC).

Perturbants:
K19457 (EBNA2)  EBNA2; EBV nuclear antigen 2
K19459 (LMP1)  LMP1; EBV latent membrane protein 1

Genes:
SNW1; SNW domain containing 1 (GeneID 22938)
RBPJ; recombination signal binding protein for immunoglobulin kappa J region (GeneID 3516)
CR2; complement C3d receptor 2 (GeneID 1380)
HES1; hes family bHLH transcription factor 1 (GeneID 3280)
FCER2; Fc fragment of IgE receptor II (GeneID 2208)
RUNX3; runt related transcription factor 3 (GeneID 864)
MYC; MYC proto-oncogene, bHLH transcription factor (GeneID 4609)

Network maps:
Epstein-Barr virus (EBV) (nt06165)

Pathways:
Epstein-Barr virus infection (hsa05169)

Diseases:
Burkitt lymphoma (H00008)
Hodgkin lymphoma (H00007)
Nasopharyngeal cancer (H00054)

References:
Saha A and Robertson ES. Epstein-Barr virus-associated B-cell lymphomas: pathogenesis and clinical outcomes. Clin Cancer Res 17:3056-63 (2011) doi:10.1158/1078-0432.CCR-10-2578
Young LS and Rickinson AB. Epstein-Barr virus: 40 years on. Nat Rev Cancer 4:757-68 (2004) doi:10.1038/nrc1452
